Pathway figure: The GAq-R183Q pathway and role of downstream effectors in endothelial barrier function
Paper: MAPK signaling and angiopoietin-2 contribute to endothelial permeability in capillary malformations. Sana Nasim, et al. Proc Natl Acad Sci U S A. 2025 Nov 19;122(47). PMC12664009, F7
Text mining of the figure suggests these Homo sapiens genes: PIK3CA, PIK3CB, PIK3CD, PIK3CG, PIK3R3, PIK3R4, PIK3R5, PIK3R6, PIK3R1, PIK3R2, MTG1, AKT1, AKT2, AKT3, PRRT2, PRKCA, PRKCB, PRKCD, PRKCE, PRKCG, PRKCH, PRKCI, PRKCQ, PRKCZ, PRKD3, MTOR, MAP2K7, MAP2K1, MAP2K2, EPHB2, MAPK1, MAPK3, ANGPT2

Caption: Summary of the Gαq-R183Q pathway and role of downstream effectors in endothelial barrier function. Inhibitors with no effect on Gαq-R183Q endothelial barrier function shown in gray. Schematic created in BioRender
